(Gal)1 (GlcNAc)3 (LFuc)2 (Man)3 (Asn)1
KEGG glycan G04649

Properties:
Mass: 1550.4 (Asn)
Composition: (Gal)1 (GlcNAc)3 (LFuc)2 (Man)3 (Asn)1

Cross-references:
CCSD
GlyTouCan: G52956BX
JCGGDB: JCGG-STR029189
